Wnt Signaling in Postnatal Tooth Root Development
The Role of Wnt Signaling in Postnatal Tooth Root Development. Nicha Tokavanich, et al. Front Dent Med. ;2:769134. PMC9248717, F2

Non-canonical Wnt signaling. (A) Planar cell polarity signaling pathway. (B) Wnt/Ca2+ signaling pathway.

Text mining of the figure suggests these Homo sapiens genes: RHOA, RAC1, JUN, CAT, CA3
